Cartoon Illustrating the UPR Pathway Involving Multiple Organelles and Three Branches, Several TFs, and Downstream Molecules Involved in Feedback Loops
ATF6 Is a Critical Determinant of CHOP Dynamics during the Unfolded Protein Response. Huan Yang, et al. iScience. 2020 Feb 21;23(2):100860. PMC7005498, F1

Candidate Homo sapiens genes, from OCR of the figure and alias matching: ATF6, EIF2A, ATF4
